RHEA:83495: N(alpha)-formyl-L-methionyl-L-alanyl-L-serine + H2O = L-alanyl-L-serine + N(alpha)-formyl-L-methionine

Left side:
- N(alpha)-formyl-L-methionyl-L-alanyl-L-serine [N-formyl-L-methionyl-L-alanyl-L-serinate]: CHEBI:233102; formula C12H20N3O6S, charge -1; SMILES CSCC[C@H](NC=O)C(=O)N[C@@H](C)C(=O)N[C@@H](CO)C(=O)[O-]
- H2O [water]: CHEBI:15377; formula H2O, charge 0; SMILES O
Right side:
- L-alanyl-L-serine [Ala-Ser zwitterion]: CHEBI:233101; formula C6H12N2O4, charge 0; SMILES C[C@H]([NH3+])C(=O)N[C@@H](CO)C(=O)[O-]
- N(alpha)-formyl-L-methionine [N-formyl-L-methioninate]: CHEBI:57809; formula C6H10NO3S, charge -1; SMILES CSCC[C@H](NC=O)C(=O)[O-]
Reaction SMILES (left to right): [H]C(=O)N[C@@H](CCSC)C(=O)N[C@@H](C)C(=O)N[C@@H](CO)C(=O)[O-].[H]O[H]>>C[C@H]([NH3+])C(=O)N[C@@H](CO)C(=O)[O-].[H]C(=O)N[C@@H](CCSC)C(=O)[O-]
Status: approved, chemically balanced.

Enzymes curated in Swiss-Prot (6 proteins, 6 organisms):
- Rattus norvegicus (Rat): Apeh, Acylamino-acid-releasing enzyme (P13676; physiological direction left-to-right; experimental; PMID:15938642)
- Bos taurus (Bovine): APEH, Acylamino-acid-releasing enzyme (P80227; physiological direction left-to-right; by similarity)
- Homo sapiens (Human): APEH, Acylamino-acid-releasing enzyme (P13798; physiological direction left-to-right; by similarity)
- Mus musculus (Mouse): Apeh, Acylamino-acid-releasing enzyme (Q8R146; physiological direction left-to-right; by similarity)
- Oryctolagus cuniculus (Rabbit): APEH, Acylamino-acid-releasing enzyme (P25154; physiological direction left-to-right; by similarity)
- Sus scrofa (Pig): APEH, Acylamino-acid-releasing enzyme (P19205; physiological direction left-to-right; by similarity)

Literature: PMID:15938642
